vitamin B6 degradation II

Organisms with evidence: not recorded in this copy
Source: MetaCyc
The source copy stores no step order; order and directions below are inferred from shared metabolites.

Identifier: PWY-8384
Synonyms: pyridoxine degradation; pyridoxamine degradation; pyridoxal degradation
Pathway class: Vitamin B6 Degradation
Expected taxonomic range: Bacteria

Reaction steps:
1. pyridoxine + an oxidized unknown electron carrier => isopyridoxal + a reduced unknown electron carrier (EC 1.1.99.9; PYRIDOXINE-5-DEHYDROGENASE-RXN)
   enzyme: pyridoxine 5-dehydrogenase, gene not recorded
2. isopyridoxal + NAD+ => 5-pyridoxolactone + NADH + H+ (EC 1.1.1.416; RXN-19621)
   enzyme: isopyridoxal dehydrogenase, gene not recorded (protein isopyridoxal dehydrogenase monomer)
3. 5-pyridoxolactone + H2O => 5-pyridoxate + H+ (EC 3.1.1.-; RXN-23318)
   enzyme: 5-pyridoxolactonase, gene not recorded
4. isopyridoxal + NAD+ + H2O => 5-pyridoxate + NADH + 2 H+ (EC 1.2.1.102; RXN-19620)
   enzyme: isopyridoxal dehydrogenase, gene not recorded (protein isopyridoxal dehydrogenase monomer)
   follows step 1
5. 5-pyridoxate + oxygen + NADPH => 2-(hydroxymethyl)-3-(acetamidomethylene)succinate + NADP+ (EC 1.14.13.241; 5-PYRIDOXATE-DIOXYGENASE-RXN)
   enzyme: 5-pyridoxate monooxygenase, gene not recorded; cofactors: FAD
   follows step 3
6. 2-(hydroxymethyl)-3-(acetamidomethylene)succinate + 2 H2O + H+ => 2-hydroxymethyl-4-oxobutanoate + acetate + CO2 + ammonium (EC 3.5.1.66; 3.5.1.66-RXN)
   enzyme: 2-(hydroxymethyl)-3-(acetamidomethylene)succinate hydrolase, gene not recorded
